Metabotropic glutamate receptor group II pathway

Organism: multiple species (generic pathway)
Source: PANTHER Pathway P00040

Group II Metabotropic Glutamate Receptors are composed of two receptor proteins, mGlu2 and mGlu3, which are negatively coupled to PKA and intracellular cAMP signalling. These receptors are found in forebrain and cerebellum.
Evidence suggests that glutamatergic neuronal transmission is involved in psychiatric and neurological disorders and that drugs that target glutamate systems may serve as novel therapeutics in humans. For example, agonists for group II mGlu receptors (mGlu2 and mGlu3) have been shown to be anxiolytic in certain animal models and have shown promise in early human trials.
Lilly is developing LY-354740, the lead compound in a series of derivatives of the metabotropic glutamate receptor group II agonist L-CCG-1, for the potential treatment of anxiety.
Website=http://www.bris.ac.uk/Depts/Synaptic/info/glutamate.html
Website=http://www.ncbi.nlm.nih.gov/entrez/query.fcgi?cmd=Retrieve&db=pubmed&dopt=Abstract&list_uids=12789623
Website=http://www.ncbi.nlm.nih.gov/entrez/query.fcgi?cmd=Retrieve&db=pubmed&dopt=Abstract&list_uids=14684454
PMID: 12789623
PMID: 14684454

Steps (the source gives no order; links and order are inferred where one step's product is used by another):

(1) Heterodimer association
Inputs: Ca2+ [axon terminus] + SNARE Complex [synaptic vesicle]
Outputs: Complex (SNARE Complex/Ca2+) [synaptic vesicle]
Where:
  SNARE Complex: family of Homo sapiens STX1B, STX1A, SNAP29, SNAP23, VAMP2, VAMP8, SNAP25, VAMP1, VAMP3; Arabidopsis thaliana SNAP33, SNAP29, SNAP30; Aspergillus nidulans FGSC A4 ANIA_08769; Bos taurus VAMP3, SNAP25, STX1B, VAMP8, VAMP2, VAMP1; Caenorhabditis briggsae A0AAE9JL12; Caenorhabditis elegans snap-29, snb-1, ric-4, aex-4; Canis lupus familiaris VAMP8; Danio rerio vamp8, snap25a, stx1b, snap25b; Drosophila melanogaster Syb, nSyb, Syx1A, Snap29, Snap25, Snap24; Gallus gallus SNAP25; Macaca mulatta SNAP29, VAMP2, VAMP8, SNAP25, SNAP23, STX1B, STX1A; Monodelphis domestica F6WJB1, F6XYX9; Mus musculus Vamp1, Stx1b, Stx1a, Vamp2, Snap25, Vamp8, Snap29, Vamp3; Pan troglodytes SNAP23, SNAP25, STX1A, VAMP2, VAMP3, SNAP29; Rattus norvegicus Vamp2, Stx1b, Vamp8, Vamp1, Snap29, Stx1a, Vamp3; Saccharomyces cerevisiae S288C SNC1; Schizosaccharomyces pombe 972h- syb1; Strongylocentrotus purpuratus GeneID_373401; Xenopus tropicalis stx1a, stx1b
  Complex (SNARE Complex/Ca2+) = complex of Ca2+, SNARE Complex {active}
Followed by: step 2

(2) Transport
Inputs: Glutamate [synaptic vesicle]
Outputs: Glutamate
Activated by: Complex (SNARE Complex/Ca2+) [synaptic vesicle]
Followed by: step 3

(3) Heterodimer association
Inputs: Complex (mGluR2/3/ G-protein/GDP) [axon terminus] + Glutamate
Outputs: Complex (mGluR2/3/ Glutamate/G-protein/ GDP) [axon terminus]
Where:
  Complex (mGluR2/3/ G-protein/GDP) = complex of G-protein, GDP, mGluR2/3
  G-protein: family of Homo sapiens GNG3, GNB1, GNB2, GNG7, GNG10, GNB5, GNAT2, GNG11, GNG8, GNAO1, GNAI1, GNG5, GNAI3, GNAI2, GNB4, GNB3, GNGT2, GNG4; Anopheles gambiae 1276572, 1275316, 1281667, AGAP005911, 1276580, AGAP005912; Arabidopsis thaliana GB1; Bos taurus GNG4, GNG10, GNB1, GNB2, GNB4, GNG5, GNG3, GNG11, GNGT2, GNG8, GNAT2, GNG7, GNB3, GNAI1; Branchiostoma floridae LOC118415195, LOC118430472; Caenorhabditis elegans gpa-3, gpa-4, gpc-1, gpb-1, gpb-2, odr-3, gpa-2; Canis lupus familiaris GNAI2, LOC119877015, A0A8I3PWP4, GNG3, GNB1, GNAT2, GNB4, GNG8; Ciona intestinalis gi1; Danio rerio gngt2a, A0A8M3ANZ5, gnaia, gng5, gnao1b, gnb3b, gnb5b, gnai2b, gnai1, gng7, gnb1a, gnb4a, gnb1b, gnb3a, gnat2, gng3, gngt1, gnai2a, gnai3; Dictyostelium discoideum gpbA; Dictyostelium purpureum DICPUDRAFT_93216; Drosophila melanogaster Gbeta76C, Gbeta5, Ggamma1, Gbeta13F, Galphao, Galphai; Gallus gallus GNB4, GNB1, GNAI1, RCJMB04_22c19, GNG5; Ixodes scapularis Gbeta13F; Macaca mulatta GNAT2, GNG7, GNB1, GNAI3, GNG5, GNB4, GNAO1, GNB3, GNG4, GNB5, GNAI2; Monodelphis domestica GNAI1, GNB3, GNB4, F6W0P2, GNG10, GNG3, A0A5F8GE23, GNG4, GNG8, GNB1; Mus musculus Gnb2, Gnb5, Gnai3, Gnai2, Gnao1, Gng4, Gngt2, Gng7, Gng5, Gng10, Gnai1, Gnb1, Gnb4, Gng11, Gng8, Gnb3, Gnat2, Gng3; Neurospora crassa OR74A gnb-1; Ornithorhynchus anatinus GNG4, GNG5, GNB1, GNG7, GNB4; Pan troglodytes GNB2, GNG5, GNB3, GNG11, GNG3, GNAI2, GNAO1, GNG4, GNB5, GNAT2, GNB4, GNAI3, GNG10; Rattus norvegicus Gng8, Gnai2, Gng7, Gng11, Gnb2, Gnb1, Gnao1, Gng3, Gnat2, Gnb3, Gng5, Gnai3; Saccharomyces cerevisiae S288C STE4; Schizosaccharomyces pombe 972h- git5; Sclerotinia sclerotiorum 1980 UF-70 SS1G_03482; Xenopus tropicalis gng7, gnai3, gng3
  mGluR2/3: family of Homo sapiens GRM3, GRM2; Bos taurus GRM2, GRM3; Gallus gallus GRM3; Macaca mulatta GRM2, GRM3; Monodelphis domestica GRM3; Mus musculus Grm2, Grm3; Pan troglodytes GRM2, GRM3; Rattus norvegicus Grm3, Grm2
  Complex (mGluR2/3/ Glutamate/G-protein/ GDP) = complex of mGluR2/3, G-protein, GDP, Glutamate
Followed by: step 4

(4) Dissociation
Inputs: GTP + Complex (mGluR2/3/ Glutamate/G-protein/ GDP)
Outputs: Complex (GTP/G-protein) {active} + Complex (mGluR2/3/ Glutamate) {active} + GDP
Takes place in: axon terminus
Where:
  Complex (GTP/G-protein) {active} = complex of G-protein, GTP
  Complex (mGluR2/3/ Glutamate) {active} = complex of Glutamate, mGluR2/3
Followed by: step 5

(5) State transition
Inputs: AC
Outputs: AC {active}
Takes place in: axon terminus
Enzyme or catalyst: Complex (GTP/G-protein) {active}
Where:
  AC: family of Homo sapiens ADCY10; Macaca mulatta ADCY10; Mus musculus Adcy10; Pan troglodytes ADCY10; Rattus norvegicus Adcy10
Followed by: step 6

(6) State transition
Inputs: ATP
Outputs: cAMP
Takes place in: axon terminus
Enzyme or catalyst: AC {active}
Followed by: step 7

(7) State transition
Inputs: PKA
Outputs: PKA {active}
Takes place in: axon terminus
Enzyme or catalyst: cAMP
Where:
  PKA: family of Homo sapiens PRKX, PRKAR2B, PRKAR1B, PRKAR1A, PRKACG, PRKACA, PRKACB, PRKAR2A; Anopheles gambiae AGAP008039, AGAP004940, AGAP001384; Bos taurus PRKAR2A, PRKAR2B, PRKACB, PRKAR1A, PRKACA; Caenorhabditis elegans kin-2; Canis lupus familiaris PRKAR2A, PRKAR2B, PRKACA; Danio rerio prkar1aa, prkar1ab, prkar2ab, prkacab, prkacbb, prkar1b; Dictyostelium discoideum pdeD, pdeE, pkaR, pkaC; Drosophila melanogaster Pka-R2, Pka-C3, Pka-C1, Pka-R1; Gallus gallus PRKAR1B, PRKAR1A; Leishmania major LMJF_35_4010, PKAC1, LMJF_35_3960; Leptospira interrogans serovar Lai str. 56601 LA_1929; Macaca mulatta PRKX, PRKACB, PRKAR1A, PRKACG, PRKACA, PRKAR2B, PRKAR2A; Monodelphis domestica PRKACA, F6R7N8; Mus musculus Prkacb, Prkar1b, Prkar2a, Prkar2b, Prkar1a, Prkx, Prkaca; Neurospora crassa OR74A mcb; Pan troglodytes PRKY, PRKAR2B, PRKACG, PRKACA, PRKACB, PRKAR2A, PRKAR1A; Rattus norvegicus Prkaca, Prkacb, Prkar2b, Prkx, Prkar2a; Saccharomyces cerevisiae S288C BCY1; Schizosaccharomyces pombe 972h- cgs1
Followed by: step 8, step 9

(8) State transition
Inputs: Ca2+
Outputs: Ca2+ {active}
Takes place in: axon terminus
Regulated by: PKA {active}
Where:
  Ca2+: family of Homo sapiens CACNA1A, CACNB1, CACNA1E, CACNA1B; Bos taurus CACNB1, CACNA1A, CACNA1B, CACNA1E; Drosophila melanogaster cac; Macaca mulatta CACNB1, CACNA1E; Mus musculus Cacna1e, Cacnb1, Cacna1b, Cacna1a; Pan troglodytes CACNA1E; Rattus norvegicus Cacna1b, Cacna1e

(9) Transcription
Product: BDNF (RNA)
Template: BDNF (DNA)
Takes place in: nucleus
Inhibitors (-): PKA {active} [axon terminus]
Where:
  BDNF (DNA): genes of PANTHER subfamilies PTHR11589:SF3

(10) Transport
Inputs: Ca2+
Outputs: Ca2+ [axon terminus]
Activated by: Ca2+ {active} [axon terminus]

Genes (42): ADCY10, CACNA1A, CACNA1B, CACNA1E, CACNB1, GNAI1, GNAI2, GNAI3, GNAO1, GNAT2, GNB1, GNB2, GNB3, GNB4, GNB5, GNG10, GNG11, GNG3, GNG4, GNG5, GNG7, GNG8, GNGT2, GRM2, GRM3, PRKACA, PRKACB, PRKACG, PRKAR1A, PRKAR1B, PRKAR2A, PRKAR2B, PRKX, SNAP23, SNAP25, SNAP29, STX1A, STX1B, VAMP1, VAMP2, VAMP3, VAMP8